HL, PAP-specific phosphatase HAL2-like protein (Arabidopsis thaliana)
============================================================

Lipid-related gene in the LIPID MAPS Proteome Database (LMP010730). Gene ID 835527. UniProt Q38945.

Synonyms: AHL; ATAHL; F24B18.1; F24B18_1; HAL2-like; HL
Alternate names: PAP-specific phosphatase HAL2-like protein
EC Number: 3.1.3.7
Catalytic Activity: Adenosine 3',5'-bisphosphate + H(2)O = adenosine 5'-phosphate + phosphate.
Cofactor: Name=Mg(2+); Xref=ChEBI:CHEBI:18420; Evidence={ECO:0000250};
Enzyme Regulation: Inhibited by Li(+) (IC(50)=10 millimolar), Na(+) (IC(50)=50 millimolar) and Ca(2+) (IC(50)=0.06 millimolar).
Function: Converts adenosine 3'-phosphate 5'-phosphosulfate (PAPS) to adenosine 5'-phosphosulfate (APS) and 3'(2')-phosphoadenosine 5'- phosphate (PAP) to AMP. May regulate the flux of sulfur in the sulfur-activation pathway by converting PAPS to APS (By similarity). Prevents both the toxicity of PAP on RNA processing enzymes as well as the product inhibition by PAP of sulfate conjugation. {ECO:0000250, ECO:0000269 PubMed:10205895}.
Similarity: Belongs to the inositol monophosphatase family. {ECO:0000305}.
Tissue Specificity: Expressed in roots, leaves, stems, flowers and siliques.
KEGG pathways: Metabolic pathways; Sulfur metabolism
GO function: 3'(2'),5'-bisphosphate nucleotidase activity (IDA); metal ion binding (IEA)
GO process: dephosphorylation (IDA); phosphatidylinositol phosphorylation (IEA); sulfur compound metabolic process (IEA)
Domains: 3(2),5 -bisphosphate nucleotidase HAL2; Inositol monophosphatase, conserved site; Inositol monophosphatase, metal-binding site; Inositol_monophosphatase